Type: protein
Organism: Homo sapiens

Curated causal relations that act on it:
- Blood vessel damage (stimulus) up-regulates [this protein] (indirect).
  Evidence (NBK482253): It begins with the activation of Factor XII (a zymogen, inactivated serine protease) which becomes Factor XIIA (activated serine protease) after exposure to endothelial collagen. Endothelial collagen is only exposed when endothelial damage occurs.
- KLKB1 (Plasma kallikrein) up-regulates the activity of [this protein] by cleavage at Arg353 (EQPPSLTrNGPLSCG).
  Evidence (PMID 28966616; Homo sapiens, blood plasma): FXIIa converts PK to the active protease PKa, which reciprocally activates more FXII In addition, PKa can initiate a further proteolysis of FXIIa into a ~30 kDa light chain fragment, termed β-FXIIa. The cleavage takes place at the peptide bond Arg353–Val354 and consequently, the active site released from the heavy chain and thus from surfaces.
- ESR1 (Estrogen receptor) increases the expression of [this protein] by transcriptional regulation (indirect).
  Evidence (PMID 9794469; Homo sapiens, Hep-G2 cell): Transcription of the FXII gene is stimulated by estrogens through specific interaction of the estrogen receptor alpha (ER alpha) with an estrogen response element present on FXII promoter.
- SERPINA1 (Alpha-1-antitrypsin) down-regulates the activity of [this protein] by binding.
  Evidence (PMID 26707513; Homo sapiens, blood plasma): C1INH is a serine protease inhibitor (serpin) that acts on both the complement pathway and the contact system and is the main inhibitor of the contact system by targeting both FXIIa and PK 9. Additionally, FXIIa can be inhibited by α1‐antitrypsin and plasminogen activator inhibitor‐1 (PAI‐1).
- SERPINE1 (Plasminogen activator inhibitor 1) down-regulates the activity of [this protein] by binding.
  Evidence (PMID 26707513; Homo sapiens, blood plasma): C1INH is a serine protease inhibitor (serpin) that acts on both the complement pathway and the contact system and is the main inhibitor of the contact system by targeting both FXIIa and PK 9. Additionally, FXIIa can be inhibited by α1‐antitrypsin and plasminogen activator inhibitor‐1 (PAI‐1).
- SERPING1 (Plasma protease C1 inhibitor) down-regulates the activity of [this protein] by binding.
  Evidence (PMID 26707513; Homo sapiens, blood plasma): C1INH is a serine protease inhibitor (serpin) that acts on both the complement pathway and the contact system and is the main inhibitor of the contact system by targeting both FXIIa and PK 9. Additionally, FXIIa can be inhibited by α1‐antitrypsin and plasminogen activator inhibitor‐1 (PAI‐1).
- MMP12 (Macrophage metalloelastase) destabilizes [this protein] by cleavage at Gly376 (SMTRVVGgLVALRGA).
  Evidence (PMID 10930399; in vitro): The data presented in this study show for the first time the degradation of Factor XII of the blood clotting system by matrix metalloproteinases. MMP-12, MMP-13, and MMP-14 cleave at Gly376Leu377 However, no activity of Factor XII can be observed after MMPinduced cleavage.
- MMP13 (Collagenase 3) destabilizes [this protein] by cleavage at Gly376 (SMTRVVGgLVALRGA).
  Evidence (PMID 10930399; in vitro): The data presented in this study show for the first time the degradation of Factor XII of the blood clotting system by matrix metalloproteinases. MMP-12, MMP-13, and MMP-14 cleave at Gly376Leu377 However, no activity of Factor XII can be observed after MMPinduced cleavage.
- MMP14 (Matrix metalloproteinase-14) destabilizes [this protein] by cleavage at Gly376 (SMTRVVGgLVALRGA).
  Evidence (PMID 10930399; in vitro): The data presented in this study show for the first time the degradation of Factor XII of the blood clotting system by matrix metalloproteinases. MMP-12, MMP-13, and MMP-14 cleave at Gly376Leu377 However, no activity of Factor XII can be observed after MMPinduced cleavage.
- SERPINC1 (Antithrombin-III) down-regulates the activity of [this protein] by cleavage.
  Evidence (PMID 31030036): Antithrombin (AT), a member of the serine protease inhibitor (SERPIN) superfamily, is a major circulating inhibitor of blood coagulation proteases such as factor (F) IIa (known as thrombin), FXa and, to a lesser extent, FIXa, FXIa and FXIIa. SERPINC1, which encodes AT in humans, is located on chromosome 1q25.1
- HNF4A (Hepatocyte nuclear factor 4-alpha) represses the expression of [this protein] by transcriptional regulation (indirect).
  Evidence (PMID 9794469; Homo sapiens, Hep-G2 cell): Orphan receptor hepatocyte nuclear factor-4 antagonizes estrogen receptor alpha-mediated induction of human [this protein] gene. In conclusion, our findings address a direct role for HNF-4 in modulating estrogen-dependent transcription of the FXII gene promoter.

Regulated entity: F12
Identifier: P00748
Protein name: Coagulation factor XII